(3R,5R)-clavaldehyde (cpd25619) in ModelSEED biochemistry

formula C8H6NO5, charge -1, mass 197.0; SMILES O=C/C=C1\O[C@@H]2CC(=O)N2[C@H]1C(=O)[O-]; InChIKey NABDJFSYSZIMMH-PBFISZAISA-M

Synonyms: (3R,5R)-clavulanate-9-aldehyde; clavaldehyde

MetaCyc CPD-9260

Formed in:
- Clavaminate => (3R,5R)-clavaldehyde (rxn25217)
Consumed in:
- NADPH + H+ + (3R,5R)-clavaldehyde <=> NADP + Clavulanate (rxn25218)
- (3R,5R)-clavaldehyde => N-acetylglycylclavaminate (rxn59465)